THOP1 (thimet oligopeptidase 1)
Signalling relations curated in SPIKE. Organism: Homo sapiens.

Interacts with: IKBKE (Y2H) [PMID 17145710, 17353931]; PALS2 (Y2H) [PMID 15231747]; CALM3 [PMID 19614740]; MPHOSPH6 (IP) [PMID 16189514]